A pathway in Mus musculus.

Steps of the pathway (the order is not curated; it follows the arrows of the diagram):
1. Sirt1 -> Ppara
2. Sirt1 -> Ppargc1a
3. Sirt1 -> Nr1h3
4. Sirt1 -| Srebf1
5. Sirt1 -> Sirt6
6. Sirt6 -| Srebf1
7. (Mir33, MIR33B) -| ABCA1
8. (Mir33, MIR33B) -| Sirt6
9. (Mir33, MIR33B) -| PRKAA1
10. Mtor -> (Srebf1, Srebf2)
11. (Srebf1, Srebf2) -> Hmgcr (Transcription Factor)
12. (Srebf1, Srebf2) -> Hmgcs1 (Transcription Factor)
13. (Srebf1, Srebf2) -> Ldlr (Transcription Factor)
14. (Srebf1, Srebf2) -> SCD
15. (Srebf1, Srebf2) -> FASN
16. (Srebf1, Srebf2) -> Med15
17. Med15 -> (Srebf1, Srebf2)

Gene products (16): Srebf1, Ppargc1a, Fasn, Sirt6, Hmgcr, Sirt1, Mtor, Nr1h3, Ppara, Mir33, Med15, Srebf2, Hmgcs1, Ldlr, Abca1, Prkaa1

Pathway name: SREBF and miR33 in cholesterol and lipid homeostasis
Organism: Mus musculus. WikiPathways WP2084.
This pathway was inferred from Homo sapiens pathway WP2011(r44729)] with a 72% conversion rate.
Classified as: homeostasis pathway

This pathway describes transcription factor-microRNA circuits governing cholesterol and lipid homeostasis. It is based on a seminar by Dr. Anders Näär.

References:
- Gerin I et al. (2010) Expression of miR-33 from an SREBP2 intron inhibits cholesterol export and fatty acid oxidation. J Biol Chem. PMID 20732877
- Rodgers JT et al. (2007) Fasting-dependent glucose and lipid metabolic response through hepatic sirtuin 1. Proc Natl Acad Sci U S A. PMID 17646659
- Kim D et al. (2007) SIRT1 deacetylase protects against neurodegeneration in models for Alzheimer's disease and amyotrophic lateral sclerosis. EMBO J. PMID 17581637
- Cunningham JT et al. (2007) mTOR controls mitochondrial oxidative function through a YY1-PGC-1alpha transcriptional complex. Nature. PMID 18046414
- Joseph T Rodgers et al. (2007) Receptor feasts on sugar and cholesterol Nature Medicine. PMID 17290267
- Horie T et al. (2010) MicroRNA-33 encoded by an intron of sterol regulatory element-binding protein 2 (Srebp2) regulates HDL in vivo. Proc Natl Acad Sci U S A. PMID 20855588
- Walker AK et al. (2010) Conserved role of SIRT1 orthologs in fasting-dependent inhibition of the lipid/cholesterol regulator SREBP. Genes Dev. PMID 20595232
- Yang F et al. (2006) An ARC/Mediator subunit required for SREBP control of cholesterol and lipid homeostasis. Nature. PMID 16799563
- Gerhart-Hines Z et al. (2007) Metabolic control of muscle mitochondrial function and fatty acid oxidation through SIRT1/PGC-1alpha. EMBO J. PMID 17347648